Organism: Homo sapiens

Regulation collected from pathway and interaction resources:
FOXP3 (Forkhead box protein P3) regulates transcription of [this gene product] [HTRIdb; PMID 20554955]
Binding partners, no direction known: CEP126 [HPRD, SPIKE; PMID 16169070, 17145710]; CHD3 [HPRD, SPIKE; PMID 16169070, 17145710]

Intercellular roles and location: intracellular, transmembrane, transmembrane predicted

Target: RETREG2
Identifier: Q8NC44
Protein name: Reticulophagy regulator 2